MNXR117394: rhamnogalacturonan galacturonohydrolase

Reaction: beta-D-galacturonate (MNXM1106181) + alpha-L-rhamnoside (MNXM735758) = alpha-D-galacturonate-[rhamnogalacturonan I oligosaccharide] (MNXM8493) + H2O (WATER)
Not balanced or not checked.
Compounds:
- beta-D-galacturonate (MNXM1106181; chebi:85312), C6H9O7, charge -1, SMILES O=C([O-])[C@H]1O[C@@H](O)[C@H](O)[C@@H](O)[C@H]1O
- alpha-L-rhamnoside (MNXM735758; chebi:27848), C6H11O5*, charge 0, SMILES [*]O[C@@H]1O[C@@H](C)[C@H](O)[C@@H](O)[C@H]1O
- alpha-D-galacturonate-[rhamnogalacturonan I oligosaccharide] (MNXM8493; metacycM:D-galacturonate-rhamnogalacturonan), C6H8O7*, charge -1, SMILES [*]O[C@H]1O[C@H](C(=O)[O-])[C@H](O)[C@H](O)[C@H]1O
- H2O (WATER; mnx:WATER), H2O, charge 0, SMILES [H]O[H]
EC numbers: 3.2.1.173 (rhamnogalacturonan galacturonohydrolase)

The same reaction in each source database:
- MetaCyc RXN-12175: alpha-D-galacturonate-[rhamnogalacturonan I oligosaccharide] + H2O => beta-D-galacturonate + alpha-L-rhamnose-[rhamnogalacturonan I oligosaccharide]
